A KEGG ortholog group

Pathways:
- MAPK signaling pathway - yeast (map04011)

This ortholog is pheromone-response scaffold protein.
KEGG ortholog K11239
Symbol: STE5

Genes in model organisms:
- Saccharomyces cerevisiae (budding yeast): STE5
